A compound

Properties
- Formula: C10H8O4
- Exact mass: 192.0423
- Mol weight: 192.17

This compound is Acamelin.
KEGG compound C10290

Cross-references
- CAS: 74161-27-6
- PubChem: 12476
- ChEBI: 2373
- KNApSAcK: C00002784
- J-GLOBAL: J2.372.219D
